Organism: Pseudomonas aeruginosa (strain ATCC 15692 / DSM 22644 / CIP 104116 / JCM 14847 / LMG 12228 / 1C / PRS 101 / PAO1)

Member: Carbamate kinase, gene arcC (PA5173), UniProt P13982, EC 2.7.2.2
  carbamoyl phosphate + ADP + H2O + H(+) => hydrogencarbonate + NH4(+) + ATP [RHEA:10152] PMID:6286599
  Regulation: Inhibited by ATP.
  Location: Cytoplasm
  Function: Kinase that plays an important role in arginine catabolism (PubMed:6286599). Catalyzes the phosphorylation of ADP by carbamoyl phosphate (PubMed:6286599). Shows weak activity with acetylphosphate (PubMed:6286599).
  Evidence for the pathway: curator inference (PMID:6286599)

Sub-pathway: carbamoyl phosphate from L-arginine
Step 1 of 2: Arginine deiminase, gene arcA (PA5171), UniProt P13981, EC 3.5.3.6
  L-arginine + H2O = L-citrulline + NH4(+) [RHEA:19597]
  Regulation: Activated by Mg(2+) or Mn(2+) and strongly inhibited by Zn(2+).
  Location: Cytoplasm
Step 2 of 2: Ornithine carbamoyltransferase, catabolic, gene arcB (PA5172), UniProt P08308, EC 2.1.3.3
  carbamoyl phosphate + L-ornithine = L-citrulline + phosphate + H(+) [RHEA:19513]
  Regulation: Inhibited by 2-aminopentanoic acid (norvaline). Activated by phosphate and nucleoside monophosphates such as AMP, GMP, CMP, UMP. Allosterically inhibited by the polyamines such as spermidine and putrescine.
  Location: Cytoplasm
  Evidence for the pathway: curator inference (PMID:113384, PMID:4962140, PMID:6438064)

Pathway: L-arginine degradation via ADI pathway (amino-acid degradation) in Pseudomonas aeruginosa (strain ATCC 15692 / DSM 22644 / CIP 104116 / JCM 14847 / LMG 12228 / 1C / PRS 101 / PAO1).
